Organism: Bos taurus
Type: enzyme
General function: Involved in carbohydrate transport
Specific function: Probable sugar transporter.

Associated metabolites:
Sucrose

Protein: Solute carrier family 35 member B1 (gene SLC35B1, UniProt Q8MII5, BMDBP02041)